Text mining of the figure suggests these Homo sapiens genes: NEB, CRTC2, FOXO1, ADAM10

Caption: This figure shows the IPA canonical TREM1 signaling pathway. TREM1 is an important signaling receptor that plays role in systemic infections, inflammation, neurological development and coagulation. Seven genes involved in TREM-1 signaling pathways were modified with exposure to COVID-19, red filled path designer shapes are upregulated genes and green filled path designer shapes are downregulated genes.
Paper: COVID-19 Infection During Pregnancy Induces Differential Gene Expression in Human Cord Blood Cells From Term Neonates. Suhita Gayen nee' Betal, et al. Front Pediatr. 2022;10:834771. PMC9084610, F1
Pathway figure: COVID-19 Infection During Pregnancy Induces Differential Gene Expression in Human Cord Blood Cells From Term Neonates
